Altered cellular pathways and processes in tumours
Mutated genes, pathways and processes in tumours. Anaïs Baudot, et al. EMBO Rep. 2010 Oct;11(10):805-810. PMC2948187, F1

Altered cellular pathways and processes in tumours. Graphic representation of cellular pathways/processes containing a significant number of mutated genes (Q-values <0.01) among tumour types (Methods section). Cellular pathways containing a significant number of mutated genes in four or more tumour types are depicted in red, in two or three tumour types in violet, and in only one tumour type in blue. ECM, extracellular matrix; R, receptor; SP, signalling pathway; ST, signal transduction.

Possible Homo sapiens genes, matched automatically to the figure's text: RHO, RAN, CBL, BAS, EGFR, MTOR, PML
